SMN complex (GEMIN2,5, SMN)

Organism: Homo sapiens

Subunits
Gem-associated protein 5 (GEMIN5, UniProt Q8TEQ6). The SMN complex plays a catalyst role in the assembly of small nuclear ribonucleoproteins (snRNPs), the building blocks of the spliceosome. Thereby, plays an important role in the splicing of cellular pre-mRNAs. Most spliceosomal snRNPs contain a common set of Sm proteins SNRPB, SNRPD1, SNRPD2, SNRPD3, SNRPE, SNRPF and SNRPG that assemble in a heptameric protein ring on the Sm site of the small nuclear RNA to form the core snRNP. In the cytosol, the Sm proteins SNRPD1, SNRPD2, SNRPE, SNRPF and SNRPG are trapped in an inactive 6S pICln-Sm complex by the chaperone CLNS1A that controls the assembly of the core snRNP. Dissociation by the SMN complex of CLNS1A from the trapped Sm proteins and their transfer to an SMN-Sm complex triggers the assembly of core snRNPs and their transport to the nucleus. GEMIN5 acts as the snRNA-binding protein of the SMN complex.
Gem-associated protein 2 (GEMIN2, UniProt O14893). The SMN complex plays a catalyst role in the assembly of small nuclear ribonucleoproteins (snRNPs), the building blocks of the spliceosome. Thereby, plays an important role in the splicing of cellular pre-mRNAs. Most spliceosomal snRNPs contain a common set of Sm proteins SNRPB, SNRPD1, SNRPD2, SNRPD3, SNRPE, SNRPF and SNRPG that assemble in a heptameric protein ring on the Sm site of the small nuclear RNA to form the core snRNP. In the cytosol, the Sm proteins SNRPD1, SNRPD2, SNRPE, SNRPF and SNRPG are trapped in an inactive 6S pICln-Sm complex by the chaperone CLNS1A that controls the assembly of the core snRNP. Dissociation by the SMN complex of CLNS1A from the trapped Sm proteins and their transfer to an SMN-Sm complex triggers the assembly of core snRNPs and their transport to the nucleus.
Survival motor neuron protein (SMN1, UniProt Q16637). The SMN complex plays a catalyst role in the assembly of small nuclear ribonucleoproteins (snRNPs), the building blocks of the spliceosome. Thereby, plays an important role in the splicing of cellular pre-mRNAs. Most spliceosomal snRNPs contain a common set of Sm proteins SNRPB, SNRPD1, SNRPD2, SNRPD3, SNRPE, SNRPF and SNRPG that assemble in a heptameric protein ring on the Sm site of the small nuclear RNA to form the core snRNP. In the cytosol, the Sm proteins SNRPD1, SNRPD2, SNRPE, SNRPF and SNRPG are trapped in an inactive 6S pICln-Sm complex by the chaperone CLNS1A that controls the assembly of the core snRNP. Dissociation by the SMN complex of CLNS1A from the trapped Sm proteins and their transfer to an SMN-Sm complex triggers the assembly of core snRNPs and their transport to the nucleus. Ensures the correct splicing of U12 intron-containing genes that may be important for normal motor and proprioceptive neurons development. May also play a role in the metabolism of small nucleolar ribonucleoprotein (snoRNPs).